Reaction: Phosphatidylcholine (homo sapiens, C16:0, C16:0) + L-serine = Ps hs 16 0 16 0 + choline
Not balanced or not checked.
Compounds:
- Phosphatidylcholine (homo sapiens, C16:0, C16:0) (MNXM147266; biggM:pchol_hs_16_0_16_0)
- L-serine (MNXM737787; chebi:33384), C3H7NO3, charge 0, SMILES [NH3+][C@@H](CO)C(=O)[O-]
- Ps hs 16 0 16 0 (MNXM148478; biggM:ps_hs_16_0_16_0)
- choline (MNXM90; chebi:15354), C5H14NO, charge 1, SMILES C[N+](C)(C)CCO

The same reaction in each source database:
- BiGG: L-Serine + Phosphatidylcholine (homo sapiens, C16:0, C16:0) = Choline C5H14NO + Ps hs 16 0 16 0[c]

Names: PSSA1 hs 16 0 16 0

Source identifiers: BiGG PSSA1_hs_16_0_16_0
MetaNetX MNXR103275
